Glucose-6-phosphate isomerase (gene PGI, UniProt Q180C9, HMDBP13017); also called GPI, Phosphoglucose isomerase, Phosphohexose isomerase, PGI, PHI

Organism: Clostridioides difficile 630
EC: 5.3.1.9
Domains: PGI (PF00342)

Reactions
Glucose 6-phosphate = Fructose 6-phosphate (experimental data)
Glucose 6-phosphate = beta-D-Glucose 6-phosphate (experimental data; R02739)
Glucose 6-phosphate = Beta-D-Fructose 6-phosphate (experimental data; R02740)
beta-D-Glucose 6-phosphate = Beta-D-Fructose 6-phosphate (experimental data; R03321)

Pathways
Amino sugar and nucleotide sugar metabolism (map00520); Biosynthesis of secondary metabolites (map01110); Carbon metabolism (map01200); gluconeogenesis; glycolysis; Glycolysis / Gluconeogenesis (map00010); Microbial metabolism in diverse environments (map01120); Pentose phosphate pathway (map00030); Starch and sucrose metabolism (map00500)

Gene Ontology
Biological process: gluconeogenesis; glycolysis
Cellular component: cytoplasm
Molecular function: glucose-6-phosphate isomerase activity

References
PMID 16804543